harzianum A and trichodermin biosynthesis (MetaCyc pathway; reactions matched in BKMS-react)

- no enzyme assigned: isotrichodiol = 12,13-epoxytrichothec-9-ene + H2O
   note: natural substrates
   ids: MetaCyc RXN-17056
-  (EC 1.14.14): 12,13-epoxytrichothec-9-ene + reduced [NADPH-hemoprotein reductase] + dioxygen = trichodermol + oxidized [NADPH-hemoprotein reductase] + H2O
   note: natural substrates, generic, protein
   ids: MetaCyc RXN-17057
-  (EC 2.3.1): trichodermol + acetyl-CoA = trichodermin + coenzyme A
   note: natural substrates
   ids: MetaCyc RXN-17070
-  (EC 2.3.1): trichodermol + 2,4,6 octatrienedioyl-CoA = harzianum A + coenzyme A
   note: natural substrates
   ids: MetaCyc RXN-17071
Gene names in square brackets are Swiss-Prot proteins with that EC number.